Caption: Trans-interaction between cell type-specific CAMs, such as Duf (founder cell; with 5 Ig domains) and Sns (FCM; with 8 Ig domains), triggers distinct signaling events in founder cells and FCMs. Briefly, in the founder cell, activation of Scar results in the formation of a thin sheath of F-actin at the fusogenic synapse. In addition, the Rho1-Rok-MyoII pathway amplifies the mechanosensitive accumulation of MyoII at the fusogenic synapse. In the FCM, activation of both Scar and WASP leads to the formation of an F-actin-enriched focus, which is part of an invasive podosome-like structure. For the functions of other components shown here, see the text.
Paper: Mechanisms of myoblast fusion during muscle development. Ji Hoon Kim, et al. Curr Opin Genet Dev. ;32:162-170. PMC4508005, Figure 2
Pathway figure: Myoblast fusion during muscle development
